SSN3 (SGD:S000005963)
GO-CAM causal activity model. Organism: Saccharomyces cerevisiae S288C.

Annotated activities:
- SSN3 has RNA polymerase II CTD heptapeptide repeat kinase activity [PMID 9702190]
- SSN3 has cyclin-dependent protein serine/threonine kinase activity [PMID 7732022]
- SSN3 acts in protein destabilization [PMID 12520306]
- SSN3 acts in positive regulation of transcription by RNA polymerase II (happens during cellular response to D-galactose) [PMID 15601835]
- SSN3 acts in negative regulation of filamentous growth [PMID 12520306]
- SSN3 acts in nuclear-transcribed mRNA catabolic process, non-stop decay [PMID 17660569]
- SSN3 acts in negative regulation of transcription by RNA polymerase II [PMID 16109375]
- SSN3 has protein kinase activity [PMID 16319894]
Other statements:
- SSN3 (part of mediator complex) [PMID 12200444]